MNXR196277: phosphoenolpyruvate:D-Man-beta-(1->4)-GlcA-beta-(1->2)-D-Man-alpha-(1->3)-D-Glc-beta-(1->4)-D-Glc-alpha-1-diphospho-ditrans,octacis-undecaprenol 4,6-O-(1-carboxyethan-1,1-diyl)transferase

Reaction: 4,6-Me(COOH)C-beta-D-Man-(1->4)-beta-D-GlcA-(1->2)-alpha-D-Man-(1->3)-beta-D-Glc-(1->4)-alpha-D-Glc-di-trans,octa-cis-undecaprenyl diphosphate (MNXM1370519) + phosphate (MNXM9) = beta-D-Man-(1->4)-beta-D-GlcA-(1->2)-alpha-D-Man-(1->3)-beta-D-Glc-(1->4)-alpha-D-Glc-di-trans,octa-cis-undecaprenyl diphosphate (MNXM1371554) + phosphoenolpyruvate (MNXM73)
Mass and charge balanced.
Compounds:
- 4,6-Me(COOH)C-beta-D-Man-(1->4)-beta-D-GlcA-(1->2)-alpha-D-Man-(1->3)-beta-D-Glc-(1->4)-alpha-D-Glc-di-trans,octa-cis-undecaprenyl diphosphate (MNXM1370519; chebi:62860), C88H138O35P2, charge -4, SMILES CC(C)=CCC/C(C)=C/CC/C(C)=C/CC/C(C)=C\CC/C(C)=C\CC/C(C)=C\CC/C(C)=C\CC/C(C)=C\CC/C(C)=C\CC/C(C)=C\CC/C(C)=C\COP(=O)([O-])OP(=O)([O-])O[C@H]1O[C@H](CO)[C@@H](O[C@@H]2O[C@H](CO)[C@@H](O)[C@H](O[C@H]3O[C@H](CO)[C@@H](O)[C@H](O)[C@@H]3O[C@@H]3O[C@H](C(=O)[O-])[C@@H](O[C@@H]4O[C@@H]5COC(C)(C(=O)[O-])O[C@H]5[C@H](O)[C@@H]4O)[C@H](O)[C@H]3O)[C@H]2O)[C@H](O)[C@H]1O
- phosphate (MNXM9; chebi:43474), HO4P, charge -2, SMILES [H]OP(=O)([O-])[O-]
- beta-D-Man-(1->4)-beta-D-GlcA-(1->2)-alpha-D-Man-(1->3)-beta-D-Glc-(1->4)-alpha-D-Glc-di-trans,octa-cis-undecaprenyl diphosphate (MNXM1371554; chebi:61230), C85H137O33P2, charge -3, SMILES CC(C)=CCC/C(C)=C/CC/C(C)=C/CC/C(C)=C\CC/C(C)=C\CC/C(C)=C\CC/C(C)=C\CC/C(C)=C\CC/C(C)=C\CC/C(C)=C\CC/C(C)=C\COP(=O)([O-])OP(=O)([O-])O[C@H]1O[C@H](CO)[C@@H](O[C@@H]2O[C@H](CO)[C@@H](O)[C@H](O[C@H]3O[C@H](CO)[C@@H](O)[C@H](O)[C@@H]3O[C@@H]3O[C@H](C(=O)[O-])[C@@H](O[C@@H]4O[C@H](CO)[C@@H](O)[C@H](O)[C@@H]4O)[C@H](O)[C@H]3O)[C@H]2O)[C@H](O)[C@H]1O
- phosphoenolpyruvate (MNXM73; chebi:58702), C3H2O6P, charge -3, SMILES C=C(OP(=O)([O-])[O-])C(=O)[O-]
EC numbers: 2.5.1.95 (xanthan pyruvate transferase)

The same reaction in each source database:
- Rhea 31503: beta-D-Man-(1->4)-beta-D-GlcA-(1->2)-alpha-D-Man-(1->3)-beta-D-Glc-(1->4)-alpha-D-Glc-di-trans,octa-cis-undecaprenyl diphosphate + phosphoenolpyruvate = 4,6-Me(COOH)C-beta-D-Man-(1->4)-beta-D-GlcA-(1->2)-alpha-D-Man-(1->3)-beta-D-Glc-(1->4)-alpha-D-Glc-di-trans,octa-cis-undecaprenyl diphosphate + phosphate
- ModelSEED rxn16604 (phosphoenolpyruvate:D-Man-beta-(1->4)-GlcA-beta-(1->2)-D-Man-alpha-(1->3)-D-Glc-beta-(1->4)-D-Glc-alpha-1-diphospho-ditrans,octacis-undecaprenol 4,6-O-(1-carboxyethan-1,1-diyl)transferase; R09760): Phosphoenolpyruvate + D-Man-beta-(1->4)-GlcA-beta-(1->2)-D-Man-alpha-(1->3)-D-Glc-beta-(1->4)-D-Glc-alpha-1-diphospho-ditrans,octacis-undecaprenol = Phosphate + 4,6-CH3(COO-)C-D-Man-beta-(1->4)-D-GlcA-beta-(1->2)-D-Man-alpha-(1->3)-D-Glc-beta-(1->4)-D-Glc-alpha-1-diphospho-ditrans,octacis-undecaprenol
